MNXR174892: Maltose transport via ABC system

Reaction: D-maltose [side 1] + H(+) [side 1] + ADP [side 1] + phosphate [side 1] = D-maltose [side 2] + ATP [side 1] + H2O [side 1]
Mass and charge balanced. Transport between compartments.
EC numbers: 3.6.3.18 (Transferred entry: 7.5.2.2); 3.6.3.19 (Transferred entry: 7.5.2.1); 3.A.1.1.-; 7.5.2.1 (ABC-type maltose transporter)

The same reaction in each source database:
- BiGG MALTabc (Maltose transport via ABC system): ADP C10H12N5O10P2 [cytosol] + H+ [cytosol] + Maltose C12H22O11 [cytosol] + Phosphate [cytosol] = ATP C10H12N5O13P3 [cytosol] + H2O H2O [cytosol] + Maltose C12H22O11 [extracellular]
- BiGG MALTabcpp (Maltose transport via ABC system (periplasm)): ADP C10H12N5O10P2 [cytosol] + H+ [cytosol] + Maltose C12H22O11 [cytosol] + Phosphate [cytosol] = ATP C10H12N5O13P3 [cytosol] + H2O H2O [cytosol] + Maltose C12H22O11 [periplasm]
- MetaCyc ABC-16-RXN: maltose [outside] + ATP [inside] + H2O [inside] => maltose [inside] + ADP [inside] + phosphate [inside] + H+ [inside]
- ModelSEED rxn05170 (TRANS-RXNAVI-26732.ce.brachyexp.CPD-3609_CPD-3609; ABC-16-RXN.cp; ATP phosphohydrolase (disaccharide-importing); ATP phosphohydrolase (maltose-importing); Maltose-ABC transport; maltose transport via ABC system; maltose-transporting ATPase; oligosaccharide-transporting ATPase): H2O [inside] + ATP [inside] + Maltose [outside] = ADP [inside] + Phosphate [inside] + H+ [inside] + Maltose [inside]
- ModelSEED rxn08867 (maltose transport via ABC system (periplasm); ABC-16-RXN.cp; ATP phosphohydrolase (disaccharide-importing); ATP phosphohydrolase (maltose-importing); MALTabcpp; Maltose-ABC transport; maltose transport via ABC system; maltose-transporting ATPase; oligosaccharide-transporting ATPase): H2O [inside] + ATP [inside] + Maltose [outside] = ADP [inside] + Phosphate [inside] + H+ [inside] + Maltose [inside]
- ModelSEED rxn18573 (maltose-transporting ATPase; 3.6.3.19-RXN.ce; ABC-16-RXN.cp; ATP phosphohydrolase (disaccharide-importing); ATP phosphohydrolase (maltose-importing); Maltose-ABC transport; maltose transport via ABC system; oligosaccharide-transporting ATPase): H2O [inside] + ATP [inside] + Maltose [outside] = ADP [inside] + Phosphate [inside] + H+ [inside] + Maltose [inside]
- ModelSEED rxn27628 (ABC-16-RXN.cp; ATP phosphohydrolase (disaccharide-importing); ATP phosphohydrolase (maltose-importing); Maltose-ABC transport; maltose transport via ABC system; maltose-transporting ATPase; oligosaccharide-transporting ATPase): H2O [inside] + ATP [inside] + Maltose [outside] = ADP [inside] + Phosphate [inside] + H+ [inside] + Maltose [inside]
